# 4-hydroxybenzoate polyprenyltransferase
KEGG ortholog K06125
Symbol: COQ2
EC: 2.5.1.39

Reactions catalysed:
- all-trans-Polyprenyl diphosphate + 4-Hydroxybenzoate <=> 4-Hydroxy-3-polyprenylbenzoate + Diphosphate (R05000)
- all-trans-Hexaprenyl diphosphate + 4-Hydroxybenzoate <=> 3-Hexaprenyl-4-hydroxybenzoate + Diphosphate (R05616)
- all-trans-Nonaprenyl diphosphate + 4-Hydroxybenzoate <=> Diphosphate + 3-Nonaprenyl-4-hydroxybenzoate (R07273)

Pathways:
- Ubiquinone and other terpenoid-quinone biosynthesis (map00130)
- Metabolic pathways (map01100)
- Biosynthesis of secondary metabolites (map01110)
- Biosynthesis of cofactors (map01240)

Modules:
- Ubiquinone biosynthesis, eukaryotes, 4-hydroxybenzoate + polyprenyl-PP => ubiquinone (M00128)

Diseases:
- Coenzyme Q10 deficiency (H00999)
- Multiple system atrophy (H01614)

Functional classification:
- KEGG Orthology (KO) > Brite Hierarchies > Protein families: metabolism > Prenyltransferases
- Enzymes > 2. Transferases > 2.5  Transferring alkyl or aryl groups, other than methyl groups > 2.5.1  Transferring alkyl or aryl groups, other than methyl groups (only sub-subclass identified to date) > 2.5.1.39  4-hydroxybenzoate polyprenyltransferase
- Prenyltransferases > Compound prenylation > 4HB prenyltransferase

Genes in model organisms:
- Homo sapiens (human): COQ2
- Mus musculus (house mouse): Coq2
- Drosophila melanogaster (fruit fly): Coq2
- Caenorhabditis elegans (nematode): coq-2
- Saccharomyces cerevisiae (budding yeast): COQ2
- Arabidopsis thaliana (thale cress): PPT1
- Rattus norvegicus (rat): Coq2
- Danio rerio (zebrafish): coq2
- Schizosaccharomyces pombe (fission yeast): ppt1
- Oryza sativa japonica (Japanese rice): 4345268, 4345469

Cross-references:
- COG: COG0382
- GO: 0047293 0002083

References:
- Forsgren M et al. Isolation and functional expression of human COQ2, a gene encoding a polyprenyl transferase involved in the synthesis of CoQ. Biochem J 382:519-26 (2004) doi:10.1042/BJ20040261
- Okada K et al. The AtPPT1 gene encoding 4-hydroxybenzoate polyprenyl diphosphate transferase in ubiquinone biosynthesis is required for embryo development in Arabidopsis thaliana. Plant Mol Biol 55:567-77 (2004) doi:10.1007/s11103-004-1298-4
